A scenario is the conversion of a defined substrate into a defined product. Each reaction list is pooled over the scenarios named above it and their alternative paths, so a single conversion may use only some of its reactions.

Scenarios: Arginine to Glutamate; Arginine to Ornithine (2 paths); Ornithine to Proline
  H2O + L-Arginine => Ornithine + Urea (EC 3.5.3.1)
  2-Oxoglutarate + Ornithine <=> L-Glutamate + L-Glutamate5-semialdehyde (EC 2.6.1.13)
  H2O + N-Succinyl-L-glutamate <=> L-Glutamate + Succinate (EC 3.5.1.96)
  2-Oxoglutarate + Putrescine <=> L-Glutamate + 4-Aminobutanal (EC 2.6.1.29, 2.6.1.82)
  2-Oxoglutarate + N2-Succinyl-L-ornithine <=> L-Glutamate + N-Succinyl-L-glutamate 5-semialdehyde (EC 2.6.1.13, 2.6.1.81)
  H2O + NAD + N-Succinyl-L-glutamate 5-semialdehyde => NADH + 2 H+ + N-Succinyl-L-glutamate (EC 1.2.1.-, 1.2.1.71)
  H2O + L-Arginine => NH3 + Citrulline (EC 3.5.3.6)
  Ornithine + Carbamoylphosphate <=> Phosphate + H+ + Citrulline (EC 2.1.3.3)
  L-Arginine + H+ => CO2 + Agmatine (EC 4.1.1.19)
  H2O + Agmatine => Urea + Putrescine (EC 3.5.3.11)
  2 H2O + NAD + 1-Pyrroline-5-carboxylate => NADH + L-Glutamate + H+ (EC 1.5.1.12)
  L-Arginine + Succinyl-CoA => CoA + H+ + N2-Succinyl-L-arginine (EC 2.3.1.109)
  2 H2O + 2 H+ + N2-Succinyl-L-arginine => CO2 + 2 NH3 + N2-Succinyl-L-ornithine (EC 2.6.1.69, 3.5.3.23)
  Ornithine + H+ => CO2 + Putrescine (EC 4.1.1.17)
  Ornithine => NH3 + L-Proline (EC 4.3.1.12)
  H2O + 2 H+ + N-Carbamoylputrescine => CO2 + NH3 + Putrescine (EC 3.5.1.53)
  H2O + Agmatine => NH3 + N-Carbamoylputrescine (EC 3.5.3.12)

Scenario: Arginine to Putrescine (2 paths)
  L-Arginine + H+ => CO2 + Agmatine (EC 4.1.1.19)
  H2O + Agmatine => Urea + Putrescine (EC 3.5.3.11)
  2-Oxoglutarate + Putrescine <=> L-Glutamate + 4-Aminobutanal (EC 2.6.1.29, 2.6.1.82)
  2-Oxoglutarate + Ornithine <=> L-Glutamate + L-Glutamate5-semialdehyde (EC 2.6.1.13)
  H2O + N-Succinyl-L-glutamate <=> L-Glutamate + Succinate (EC 3.5.1.96)
  2-Oxoglutarate + N2-Succinyl-L-ornithine <=> L-Glutamate + N-Succinyl-L-glutamate 5-semialdehyde (EC 2.6.1.13, 2.6.1.81)
  H2O + NAD + N-Succinyl-L-glutamate 5-semialdehyde => NADH + 2 H+ + N-Succinyl-L-glutamate (EC 1.2.1.-, 1.2.1.71)
  Ornithine + H+ => CO2 + Putrescine (EC 4.1.1.17)
  Ornithine => NH3 + L-Proline (EC 4.3.1.12)
  2 H2O + NAD + 1-Pyrroline-5-carboxylate => NADH + L-Glutamate + H+ (EC 1.5.1.12)
  Ornithine + Carbamoylphosphate <=> Phosphate + H+ + Citrulline (EC 2.1.3.3)
  2 H2O + 2 H+ + N2-Succinyl-L-arginine => CO2 + 2 NH3 + N2-Succinyl-L-ornithine (EC 2.6.1.69, 3.5.3.23)
  H2O + 2 H+ + N-Carbamoylputrescine => CO2 + NH3 + Putrescine (EC 3.5.1.53)
  H2O + Agmatine => NH3 + N-Carbamoylputrescine (EC 3.5.3.12)

Scenarios: CarbamoylP to Ammonia; Glutamate to Oxoglutarate; Ornithine to Putrescine
  ADP + 2 H+ + Carbamoylphosphate => ATP + CO2 + NH3 (EC 2.7.2.2)
  H2O + L-Arginine => Ornithine + Urea (EC 3.5.3.1)
  2-Oxoglutarate + Ornithine <=> L-Glutamate + L-Glutamate5-semialdehyde (EC 2.6.1.13)
  H2O + NADP + L-Glutamate <=> NADPH + NH3 + 2-Oxoglutarate + H+ (EC 1.4.1.3, 1.4.1.4)
  2-Oxoglutarate + Putrescine <=> L-Glutamate + 4-Aminobutanal (EC 2.6.1.29, 2.6.1.82)
  H2O + N-Succinyl-L-glutamate <=> L-Glutamate + Succinate (EC 3.5.1.96)
  2-Oxoglutarate + N2-Succinyl-L-ornithine <=> L-Glutamate + N-Succinyl-L-glutamate 5-semialdehyde (EC 2.6.1.13, 2.6.1.81)
  H2O + NAD + N-Succinyl-L-glutamate 5-semialdehyde => NADH + 2 H+ + N-Succinyl-L-glutamate (EC 1.2.1.-, 1.2.1.71)
  H2O + L-Arginine => NH3 + Citrulline (EC 3.5.3.6)
  Ornithine + Carbamoylphosphate <=> Phosphate + H+ + Citrulline (EC 2.1.3.3)
  L-Arginine + H+ => CO2 + Agmatine (EC 4.1.1.19)
  H2O + Agmatine => Urea + Putrescine (EC 3.5.3.11)
  2 H2O + NAD + 1-Pyrroline-5-carboxylate => NADH + L-Glutamate + H+ (EC 1.5.1.12)
  L-Arginine + Succinyl-CoA => CoA + H+ + N2-Succinyl-L-arginine (EC 2.3.1.109)
  2 H2O + 2 H+ + N2-Succinyl-L-arginine => CO2 + 2 NH3 + N2-Succinyl-L-ornithine (EC 2.6.1.69, 3.5.3.23)
  Ornithine + H+ => CO2 + Putrescine (EC 4.1.1.17)
  Ornithine => NH3 + L-Proline (EC 4.3.1.12)
  H2O + 2 H+ + N-Carbamoylputrescine => CO2 + NH3 + Putrescine (EC 3.5.1.53)
  H2O + Agmatine => NH3 + N-Carbamoylputrescine (EC 3.5.3.12)

Scenario: Ornithine to Glutamate
  ADP + 2 H+ + Carbamoylphosphate => ATP + CO2 + NH3 (EC 2.7.2.2)
  H2O + L-Arginine => Ornithine + Urea (EC 3.5.3.1)
  2-Oxoglutarate + Ornithine <=> L-Glutamate + L-Glutamate5-semialdehyde (EC 2.6.1.13)
  H2O + NADP + L-Glutamate <=> NADPH + NH3 + 2-Oxoglutarate + H+ (EC 1.4.1.3, 1.4.1.4)
  2-Oxoglutarate + Putrescine <=> L-Glutamate + 4-Aminobutanal (EC 2.6.1.29, 2.6.1.82)
  H2O + N-Succinyl-L-glutamate <=> L-Glutamate + Succinate (EC 3.5.1.96)
  2-Oxoglutarate + N2-Succinyl-L-ornithine <=> L-Glutamate + N-Succinyl-L-glutamate 5-semialdehyde (EC 2.6.1.13, 2.6.1.81)
  H2O + NAD + N-Succinyl-L-glutamate 5-semialdehyde => NADH + 2 H+ + N-Succinyl-L-glutamate (EC 1.2.1.-, 1.2.1.71)
  H2O + L-Arginine => NH3 + Citrulline (EC 3.5.3.6)
  Ornithine + Carbamoylphosphate <=> Phosphate + H+ + Citrulline (EC 2.1.3.3)
  L-Arginine + H+ => CO2 + Agmatine (EC 4.1.1.19)
  H2O + Agmatine => Urea + Putrescine (EC 3.5.3.11)
  L-Arginine + Succinyl-CoA => CoA + H+ + N2-Succinyl-L-arginine (EC 2.3.1.109)
  2 H2O + 2 H+ + N2-Succinyl-L-arginine => CO2 + 2 NH3 + N2-Succinyl-L-ornithine (EC 2.6.1.69, 3.5.3.23)
  Ornithine + H+ => CO2 + Putrescine (EC 4.1.1.17)
  Ornithine => NH3 + L-Proline (EC 4.3.1.12)
  2 H2O + NAD + 1-Pyrroline-5-carboxylate => NADH + L-Glutamate + H+ (EC 1.5.1.12)
  H2O + 2 H+ + N-Carbamoylputrescine => CO2 + NH3 + Putrescine (EC 3.5.1.53)
  H2O + Agmatine => NH3 + N-Carbamoylputrescine (EC 3.5.3.12)
  L-Glutamate5-semialdehyde <=> H2O + H+ + 1-Pyrroline-5-carboxylate

Scenario: Putrescine to Aminobutanal
  ADP + 2 H+ + Carbamoylphosphate => ATP + CO2 + NH3 (EC 2.7.2.2)
  H2O + L-Arginine => Ornithine + Urea (EC 3.5.3.1)
  2-Oxoglutarate + Ornithine <=> L-Glutamate + L-Glutamate5-semialdehyde (EC 2.6.1.13)
  H2O + N-Succinyl-L-glutamate <=> L-Glutamate + Succinate (EC 3.5.1.96)
  2-Oxoglutarate + Putrescine <=> L-Glutamate + 4-Aminobutanal (EC 2.6.1.29, 2.6.1.82)
  2-Oxoglutarate + N2-Succinyl-L-ornithine <=> L-Glutamate + N-Succinyl-L-glutamate 5-semialdehyde (EC 2.6.1.13, 2.6.1.81)
  H2O + NAD + N-Succinyl-L-glutamate 5-semialdehyde => NADH + 2 H+ + N-Succinyl-L-glutamate (EC 1.2.1.-, 1.2.1.71)
  H2O + L-Arginine => NH3 + Citrulline (EC 3.5.3.6)
  Ornithine + Carbamoylphosphate <=> Phosphate + H+ + Citrulline (EC 2.1.3.3)
  L-Arginine + H+ => CO2 + Agmatine (EC 4.1.1.19)
  H2O + Agmatine => Urea + Putrescine (EC 3.5.3.11)
  2 H2O + NAD + 1-Pyrroline-5-carboxylate => NADH + L-Glutamate + H+ (EC 1.5.1.12)
  L-Arginine + Succinyl-CoA => CoA + H+ + N2-Succinyl-L-arginine (EC 2.3.1.109)
  2 H2O + 2 H+ + N2-Succinyl-L-arginine => CO2 + 2 NH3 + N2-Succinyl-L-ornithine (EC 2.6.1.69, 3.5.3.23)
  Ornithine + H+ => CO2 + Putrescine (EC 4.1.1.17)
  Ornithine => NH3 + L-Proline (EC 4.3.1.12)
  H2O + 2 H+ + N-Carbamoylputrescine => CO2 + NH3 + Putrescine (EC 3.5.1.53)
  H2O + Agmatine => NH3 + N-Carbamoylputrescine (EC 3.5.3.12)

Name of this SEED subsystem: Arginine and Ornithine Degradation